EC 3.1.1.31: 6-phosphogluconolactonase (BRENDA) (part 2 of 2)
Reaction: 6-phospho-D-glucono-1,5-lactone + H2O = 6-phospho-D-gluconate

Protein in Saccharomyces cerevisiae: dried bakerïs yeast [Kawada 1962]; studied in [Hofer 1987, Moir 1988]; wild-type MC3 [Sinha 1992]
Natural substrates and products in Saccharomyces cerevisiae: induction of 6-phosphogluconolactonase, phosphogluconate dehydrogenase and gluconokinase, enzymes of the oxidative pentose phosphate pathway by glucono-delta-lactone [Sinha 1992]
Substrates and products in Saccharomyces cerevisiae: 6-phospho-D-glucono-1,5-lactone + H2O -> 6-phospho-D-gluconate (6-phospho-D-gluconate) [Kawada 1962]; 6-phospho-D-glucono-1,5-lactone + H2O -> 6-phospho-D-gluconate [Hofer 1987]; 6-phospho-D-glucono-1,5-lactone + H2O => 6-phospho-D-gluconate [Moir 1988]; 6-phospho-D-glucono-1,5-lactone + H2O => 6-phospho-D-gluconate (6-phosphogluconolactone) [Sinha 1992]
Specific activity in Saccharomyces cerevisiae: spectrometric assay of the enzyme activity involving the use of immobilized enzymes to prepare the labile 6-phosphoglucono-delta-lactone substrate [Moir 1988]

Protein in Escherichia coli: K-10, wild-type; DF40, mutant of K-10 [Kupor 1969]; K-10, wild-type; DF 2000; DF40, mutant of K-10 [Kupor 1972]; studied in [Zimenkov 2005, Thomason 2004]
Substrates and products in Escherichia coli: 6-phospho-D-glucono-1,5-lactone + H2O => 6-phospho-D-gluconate (6-phospho-D-gluconate) [Kupor 1969]; 6-phospho-D-glucono-1,5-lactone + H2O => 6-phospho-D-gluconate [Kupor 1972]; 6-phospho-D-glucono-1,5-lactone + H2O -> 6-phospho-D-gluconate [Zimenkov 2005, Thomason 2004]
Purification in Escherichia coli: His-tagged YbhE protein [Zimenkov 2005]
Names used in Escherichia coli: YbhE protein [Zimenkov 2005]

Protein in Dicentrarchus labrax: bass [Medina-Puerta 1988a, Medina-Puerta 1988b]
Substrates and products in Dicentrarchus labrax: 6-phospho-D-glucono-1,5-lactone + H2O -> 6-phospho-D-gluconate (6-phosphogluconolactone) [Medina-Puerta 1988a]; 6-phospho-D-glucono-1,5-lactone + H2O -> 6-phospho-D-gluconate [Medina-Puerta 1988b]
KM in Dicentrarchus labrax: 0.09 mM for 6-phospho-D-glucono-1,5-lactone (in situ) [Medina-Puerta 1988a]
Source tissue in Dicentrarchus labrax: liver [Medina-Puerta 1988a, Medina-Puerta 1988b]
Subunits in Dicentrarchus labrax: monomer (1 * 30000, SDS-PAGE) [Medina-Puerta 1988b]
Molecular weight in Dicentrarchus labrax: 29000 Da (gel filtration) [Medina-Puerta 1988b]; 30000 Da (1 * 30000, SDS-PAGE) [Medina-Puerta 1988b]

Protein in Enterococcus faecalis: studied in [Holt 2015]
Substrates and products in Enterococcus faecalis: 6-phospho-D-glucono-1,5-lactone + H2O -> 6-phospho-D-gluconate [Holt 2015]
Specific activity in Enterococcus faecalis: 520 µmol/min/mg (pH not specified in the publication, temperature not specified in the publication) [Holt 2015]
Function in Enterococcus faecalis: physiological function (a pglA deletion mutant is impaired in both pathogenesis and gut persistence in Manduca sexta and produces enhanced biofilms compared with the wild type in an in vitro polystyrene plate assay) [Holt 2015]
Cloning in Enterococcus faecalis: expression in Escherichia coli [Holt 2015]
Names used in Enterococcus faecalis: OG1RF_11582 (locus name) [Holt 2015]; PglA [Holt 2015]

Protein in Zymomonas mobilis: ATCC 31821 strain ZM4 [Scopes 1985]
Substrates and products in Zymomonas mobilis: 6-phospho-D-glucono-1,5-lactone + H2O -> 6-phospho-D-gluconate (6-phosphoglucono-delta-lactone is unstable and hydrolyzes spontaneously to the open-chain 6-phosphogluconate) [Scopes 1985]
Inhibitors (-) in Zymomonas mobilis: glucose-6-phosphate (competitive) [Scopes 1985]
Subunits in Zymomonas mobilis: monomer (1 * 26000, SDS-PAGE) [Scopes 1985]
Molecular weight in Zymomonas mobilis: 25000 Da (gel filtration) [Scopes 1985]; 26000 Da (1 * 26000, SDS-PAGE) [Scopes 1985]

Protein in Listeria monocytogenes: 10403S or 10403S mdrM deletion mutant (DP-L5444) background [Crimmins 2009]
Substrates and products in Listeria monocytogenes: 6-phospho-D-glucono-1,5-lactone + H2O -> 6-phospho-D-gluconate [Crimmins 2009]
Function in Listeria monocytogenes: malfunction (pgl deletion mutant has decreased growth in glucose-limiting minimal medium but grows normally when excess glucose is added. The Pgl deletion mutant has increased expression of several beta-glucosidases, consistent with inhibition of beta-glucosidases by 6-phosphogluconolactone, it accumulates and secretes a glucose-derived metabolite. Pgl deletion enhances activation of host IFN-beta expression independently of mdrM. At 48 h after infection of mice with 1 50% lethal dose, the pgl deletion mutant exhibits a 15- to 30fold growth defect in the liver and spleen. Pgl deletion mutant is more sensitive to oxidative stress, i.e., to diamide and hydrogen peroxide but not to the antibiotic control) [Crimmins 2009]
Cloning in Listeria monocytogenes: wild-type or pgl mutant expressed in mice [Crimmins 2009]
Names used in Listeria monocytogenes: 6-phosphogluconolactonase [Crimmins 2009]; PGL [Crimmins 2009]

Protein in Escherichia coli K-10: K-10, wild-type [Kupor 1969, Kupor 1972]
Substrates and products in Escherichia coli K-10: 6-phospho-D-glucono-1,5-lactone + H2O => 6-phospho-D-gluconate (6-phospho-D-gluconate) [Kupor 1969]; 6-phospho-D-glucono-1,5-lactone + H2O => 6-phospho-D-gluconate [Kupor 1972]

Protein in Saccharomyces cerevisiae MC3: wild-type MC3 [Sinha 1992]
Natural substrates and products in Saccharomyces cerevisiae MC3: induction of 6-phosphogluconolactonase, phosphogluconate dehydrogenase and gluconokinase, enzymes of the oxidative pentose phosphate pathway by glucono-delta-lactone [Sinha 1992]
Substrates and products in Saccharomyces cerevisiae MC3: 6-phospho-D-glucono-1,5-lactone + H2O => 6-phospho-D-gluconate (6-phosphogluconolactone) [Sinha 1992]

Protein in Escherichia coli DF 2000: DF 2000 [Kupor 1972]
Substrates and products in Escherichia coli DF 2000: 6-phospho-D-glucono-1,5-lactone + H2O => 6-phospho-D-gluconate [Kupor 1972]

Protein in Zymomonas mobilis ATCC 31821: ATCC 31821 strain ZM4 [Scopes 1985]
Substrates and products in Zymomonas mobilis ATCC 31821: 6-phospho-D-glucono-1,5-lactone + H2O -> 6-phospho-D-gluconate (6-phosphoglucono-delta-lactone is unstable and hydrolyzes spontaneously to the open-chain 6-phosphogluconate) [Scopes 1985]

Protein in Giardia intestinalis ATCC 50803: GL50803_008682 (A8BWM5) (bifunctional glucose-6-phosphate 1-dehydrogenase/6-phosphogluconolactonase, ECs 1.1.1.49 and 3.1.1.31, respectively) [Morales-Luna 2018]

References:
[Kawada 1962] Kawada, M.; Kawada, Y.; Takiguchi, H.; Shimazono, N. Purification of 6-phosphogluconolactonase from rat liver and yeast; its separation from gluconolactonase (1962), Biochim. Biophys. Acta, 57, 404-407.
[Kupor 1969] Kupor, S.R.; Fraenkel, D.G. 6-Phosphogluconolactonase mutants of Escherichia coli and a maltose blue gene (1969), J. Bacteriol., 100, 1296-1301.
[Kupor 1972] Kupor, S.R.; Fraenkel, D.G. Glucose metabolism in 6 phosphogluconolactonase mutants of Escherichia coli (1972), J. Biol. Chem., 247, 1904-1910.
[Scopes 1985] Scopes, R.K. 6-Phosphogluconolactonase from Zymomonas mobilis (1985), FEBS Lett., 193, 185-188.
[Hofer 1987] Hofer, H.W.; Bauer, H.P. 6-Phosphogluconolactonase (1987), Cell Biochem. Funct., 5, 97-99.
[Moir 1988] Moir, R.D.; Stokes, G.B. A spectrophotometric assay for 6-phosphogluconolactonase involving the use of immobilized enzymes to prepare the labile 6-phosphoglucono-delta-lactone substrate (1988), Biochem. J., 256, 69-73.
[Medina-Puerta 1988a] Medina-Puerta, M.M.; Gallego-Iniesta, M.; Garrido-Pertierra, A. Kinetic properties from bass liver 6-phosphogluconolactonase (1988), Biochem. Int., 16, 571-578.
[Medina-Puerta 1988b] Medina-Puerta, M.M.; Gallego-Iniesta, M.; Garrido-Pertierra, A. Purification of 6-phosphogluconolactonase from bass (Dicentrarchus labrax L.) liver (1988), Biochem. Int., 17, 1011-1019.
[Sinha 1992] Sinha, A.; Maitra, P.K. Induction of specific enzymes of the oxidative pentose phosphate pathway by glucono-delta-lactone in Saccharomyces cerevisiae (1992), J. Gen. Microbiol., 138, 1865-1873.
[Zimenkov 2005] Zimenkov, D.; Gulevich, A.; Skorokhodova, A.; Biriukova, I.; Kozlov, Y.; Mashko, S. Escherichia coli ORF ybhE is pgl gene encoding 6-phosphogluconolactonase (EC 3.1.1.31) that has no homology with known 6PGLs from other organisms (2005), FEMS Microbiol. Lett., 244, 275-280.
[Thomason 2004] Thomason, L.C.; Court, D.L.; Datta, A.R.; Khanna, R.; Rosner, J.L. Identification of the Escherichia coli K-12 ybhE gene as pgl, encoding 6-phosphogluconolactonase (2004), J. Bacteriol., 186, 8248-8253.
[Crimmins 2009] Crimmins, G.T.; Schelle, M.W.; Herskovits, A.A.; Ni, P.P.; Kline, B.C.; Meyer-Morse, N.; Iavarone, A.T.; Portnoy, D.A. Listeria monocytogenes 6-phosphogluconolactonase mutants induce increased activation of a host cytosolic surveillance pathway (2009), Infect. Immun., 77, 3014-3022.
[Holt 2015] Holt, J.; Kiedrowski, M.; Frank, K.; Du, J.; Guan, C.; Broderick, N.; Dunny, G.; Handelsman, J. Enterococcus faecalis 6-phosphogluconolactonase is required for both commensal and pathogenic interactions with Manduca sexta (2015), Infect. Immun., 83, 396-404 .
[Morales-Luna 2018] Morales-Luna, L.; Serrano-Posada, H.; Gonzalez-Valdez, A.; Ortega-Cuellar, D.; Vanoye-Carlo, A.; Hernandez-Ochoa, B.; Sierra-Palacios, E.; Rufino-Gonzalez, Y.; Castillo-Rodriguez, R.A.; Perez de la Cruz, V.; Moreno-Vargas, L.; Prada-Gracia, D.; Marcial-Quino, J.; Gomez-Manzo, S. Biochemical characterization and structural modeling of fused glucose-6-phosphate dehydrogenase-phosphogluconolactonase from Giardia lamblia (2018), Int. J. Mol. Sci., 19, 2518 .